# 1,3,4,6-Tetrachloro-1,4-cyclohexadiene
KEGG compound C06597

[Properties]
* Formula: C6H4Cl4
* Exact mass: 215.9067
* Mol weight: 217.90

[Reactions]
* 1,3,4,6-Tetrachloro-1,4-cyclohexadiene + H2O <=> 2,4,5-Trichloro-2,5-cyclohexadiene-1-ol + Hydrochloric acid (R05369, EC 3.8.1.5)
* gamma-Pentachlorocyclohexene <=> 1,3,4,6-Tetrachloro-1,4-cyclohexadiene + Hydrochloric acid (R05387, EC 4.5.1.-)
* 1,2,4-Trichlorobenzene + Hydrochloric acid <=> 1,3,4,6-Tetrachloro-1,4-cyclohexadiene (R05483)

[Pathways]
* Chlorocyclohexane and chlorobenzene degradation (map00361)
* Metabolic pathways (map01100)
* Microbial metabolism in diverse environments (map01120)

[Cross-references]
* PubChem: 8823
* NIKKAJI: J1.263.661J
